Glyoxylate Metabolism in Escherichia coli B str. REL606
Subsystem of iECB_1328, a genome-scale metabolic model of Escherichia coli B str. REL606. It holds 4 reactions and 4 genes.

reaction | equation | compartment | EC | gene rule | PMID
Glyoxalate carboligase | 2 Glyoxylate + H+ => 2-Hydroxy-3-oxopropanoate + CO2 | cytosol | 4.1.1.47 | gcl [ECB_00457] | -
Glycerate kinase | ATP + (R)-Glycerate => 3-Phospho-D-glycerate + ADP + H+ | cytosol | 2.7.1.31 | glxK [ECB_00464] | -
Glycolate dehydrogenase (NAD) | Glyoxylate + H+ + NADH => Glycolate + NAD+ | cytosol | 1.1.1.79, 1.1.1.26, 1.1.1.29 | tkrA [ECB_03403] or ycdW [ECB_01030] | -
Glycolate dehydrogenase (NADP) | Glyoxylate + H+ + NADPH => Glycolate + NADP+ | cytosol | 1.1.1.79 | ycdW [ECB_01030] or tkrA [ECB_03403] | -

Genes: gcl, glxK, tkrA, ycdW